Tolnaftate (JP18/USP/INN)
KEGG drug D00381
Also called: Separin (TN); Tinactin (TN)

[Properties]
- Formula: C19H17NOS
- Exact mass: 307.1031
- Mol weight: 307.41

[Efficacy]
- Antifungal, Ergosterol biosynthesis inhibitor

[Targets]
- squalene epoxidase

[Pathways of the targets]
- Steroid biosynthesis (ko00100)

[Classification]
- Anatomical Therapeutic Chemical (ATC) classification > D DERMATOLOGICALS > D01 ANTIFUNGALS FOR DERMATOLOGICAL USE > D01A ANTIFUNGALS FOR TOPICAL USE > D01AE Other antifungals for topical use > D01AE18 Tolnaftate
- Therapeutic category of drugs in Japan > 2  Agents affecting individual organs > 26  Epidermides > 265  Antiparasitic dermatosis agents > 2659  Others
- Classification of Japanese OTC drugs > Agents for integumentary system > 58 Ringworm drugs
- Risk category of Japanese OTC drugs > Second-class OTC drugs > Inorganic and organic chemicals > Tolnaftate
- Antimicrobials > Antifungals > Ergosterol biosynthesis inhibitor > Other ergosterol biosynthesis inhibitor
- Drugs listed in the Japanese Pharmacopoeia > Chemicals

[Comment]
- Thiocarbamate
- Therapeutic category: 2659
- ATC code: D01AE18
- Product: D00381<JP>

[Cross-references]
- CAS: 2398-96-1
- PubChem: 7847447
- LigandBox: D00381
- NIKKAJI: J4.423G
